Operon: yurR to yurQ operon
Species: Bacillus subtilis 168
Database: SubtiWiki

Genes in order:
1. yurR (BSU_32630): unknown
2. yurQ (BSU_32620): unknown
